Proposed mechanism of inflammation/anti-inflammation in DD kidneys
From Inflammation to the Onset of Fibrosis through A2A Receptors in Kidneys from Deceased Donors. Elena Guillén-Gómez, et al. Int J Mol Sci. 2020 Nov;21(22):8826. PMC7700266, F8

Schematic representation of the proposed mechanism of inflammation/anti-inflammation in DD kidneys. After an injury, such as hypoxia or ischemia, ATP is released and the production of the inflammatory cytokine TNF-α is induced. Via the NF-κB pathway, TNF-α stimulates A2AR expression although the formation and uptake of extracellular adenosine are restricted. Thus, the cAMP-PKA-CREB signaling pathway could be initiated and promote anti-inflammatory immune responses, e.g., through the induction of IL-10 and the switch to the M2 macrophage phenotype (CD163). If injury or inflammation persists, this can lead to the generation of TGF-β1, which may mediate the onset of fibrosis.

Automatic matches of the figure's words to Mus musculus gene names (unchecked): Enpp3, gs, Gs, ac, Cd163
